# Carbonic anhydrase 1 (gene CA1, UniProt Q1LZA1, BMDBP01034)

Organism: Bos taurus
Type: enzyme
EC: 4.2.1.1, 4.2.1.69
General function: Inorganic ion transport and metabolism
Specific function: Reversible hydration of carbon dioxide.

## Pathways
Gastric Acid Production (SMP0119381)

## Associated metabolites
Zinc